# Melengestrol acetate
KEGG compound C14642
Also called: 17-Hydroxy-6-methyl-16-methylenepregna-4,6-diene-3,20-dione acetate; 17alpha-Acetoxy-6-methyl-16-methylenepregna-4,6-diene-3,20-dione

[Properties]
  Formula: C25H32O4
  Exact mass: 396.2301
  Mol weight: 396.52

[Comment]
  Same as: D04900

[Cross-references]
  CAS: 2919-66-6
  PubChem: 17395642
  ChEBI: 34831
  NIKKAJI: J7.935I
